# N-acetylmannosamine kinase (nanK, UniProt P45425)

Organism: Escherichia coli K-12
EC: 2.7.1.60

## Reactions catalysed
N-Acetylmannosamine + Adenosine triphosphate => Adenosine diphosphate + Hydrogen Ion + N-Acetyl-D-mannosamine 6-phosphate

## Function
Involved in ATP binding. Catalyzes the phosphorylation of N-acetylmannosamine (ManNAc) to ManNAc-6-P. Has also low level glucokinase activity in vitro.